Pathway: GMP biosynthesis
Organism: Aquifex aeolicus (strain VF5)

Class: Purine metabolism

Sub-pathway: GMP from XMP (L-Gln route)
Step 1 of 1: GMP synthase [glutamine-hydrolyzing], gene guaA (aq_236), UniProt O66601, EC 6.3.5.2
  XMP + L-glutamine + ATP + H2O = GMP + L-glutamate + AMP + diphosphate + 2 H(+) [RHEA:11680]
